TTLL7: innate immunity interactions
Curated in InnateDB. Organism: Homo sapiens.

APP interacts with TTLL7 (physical association). protein array, PMID 21832049